Pathway: L-phenylalanine degradation
Organism: Caulobacter sp. (strain K31)

Class: Amino-acid degradation

Sub-pathway: acetoacetate and fumarate from L-phenylalanine
Step 4 of 6: Homogentisate 1,2-dioxygenase, gene hmgA (Caul_3652), UniProt B0T816, EC 1.13.11.5
  homogentisate + O2 = 4-maleylacetoacetate + H(+) [RHEA:15449]
  Cofactors: Fe cation
  Evidence for the pathway: by sequence model
